MNXR137218: [Acyl-carrier-protein] acetyltransferase

Reaction: dodecanoyl-CoA (MNXM1092909) + ACP (MNXM740696) = Dodecanoyl-ACP (MNXM726235) + CoA (MNXM727276)
Not balanced or not checked.

The same reaction in each source database:
- ModelSEED rxn12933 ([Acyl-carrier-protein] acetyltransferase; FAS1_5_c): CoA + Dodecanoyl-ACP = Lauroyl-CoA + ACP
